SLC4A10 (Homo sapiens): relations recorded in HumanCyc
The pairs below are inferred automatically from reactions and complexes. Any citations are for those, not for the pair itself.

SLC4A10 catalyses a step that follows the step catalysed by ATP1A1 [PMID 2430951, 2477373, 2559024, 2838329, 8798450, 8833915 and 13 more]; ATP1A2 [PMID 2430951, 2477373, 2559024, 2838329, 8798450, 8833915 and 13 more]; ATP1A3 [PMID 2430951, 2477373, 2559024, 2838329, 8798450, 8833915 and 13 more]; ATP1A4 [PMID 2430951, 2477373, 2559024, 2838329, 8798450, 8833915 and 13 more]; ATP1B1 [PMID 2430951, 2477373, 2559024, 2838329, 8798450, 8833915 and 13 more]; ATP1B2 [PMID 2430951, 2477373, 2559024, 2838329, 8798450, 8833915 and 13 more]; ATP1B3 [PMID 2430951, 2477373, 2559024, 2838329, 8798450, 8833915 and 13 more]; CFTR [PMID 1377674, 10362779, 11562789, 12403779, 18319254]; CLCC1; CLCN1; CLCN2; CLCN7 [PMID 10362779, 14584882, 16813530, 18319254, 18449189, 19953639 and 1 more]; CLCNKA; CLCNKB; CLIC1; FXYD2 [PMID 2430951, 2477373, 2559024, 2838329, 8798450, 8918259 and 9 more]; GSTA3; GSTA4; GSTA5; GSTK1; GSTM1; GSTM2; GSTM3; GSTM5; GSTO1 [PMID 10783391].
SLC4A10 catalyses a step that follows the step catalysed by GSTO2; GSTP1; MGST1; MGST2; NKAIN1; NKAIN2; NKAIN3; NKAIN4; SLC24A2 [PMID 9478004, 10484410, 10662833, 11294880, 12379639, 14722772 and 1 more]; SLC24A3 [PMID 9478004, 10484410, 10662833, 11294880, 12379639, 14722772 and 1 more]; SLC24A4; SLC24A5; SLC26A3 [PMID 2594752, 3015590, 7506871, 7530501, 7683425, 7923606 and 12 more]; SLC44A1; SLC5A7 [PMID 10362779, 11027560, 11068039, 12675135, 14722772, 18319254]; SLC6A1 [PMID 2387399, 7874447, 10362779, 10973981, 12719981, 14722772 and 2 more]; SLC6A11 [PMID 2387399, 7874447, 10362779, 10973981, 12719981, 14722772 and 2 more]; SLC6A12 [PMID 7589472, 10358010, 10362779, 12719981, 14722772, 18319254]; SLC6A13 [PMID 2387399, 7874447, 10362779, 10973981, 12719981, 14722772 and 2 more]; SLC8A1; SLC8A2 [PMID 2484986, 12406570, 14722772].
SLC4A10 catalyses a step that precedes the step catalysed by ACACA [PMID 7732023, 9099716, 10362779, 10677481, 14722772, 16854592 and 9 more]; ACACB [PMID 14722772, 20952656]; ATP1A1 [PMID 2430951, 2477373, 2559024, 2838329, 8798450, 8833915 and 13 more]; ATP1A2 [PMID 2430951, 2477373, 2559024, 2838329, 8798450, 8833915 and 13 more]; ATP1A3 [PMID 2430951, 2477373, 2559024, 2838329, 8798450, 8833915 and 13 more]; ATP1A4 [PMID 2430951, 2477373, 2559024, 2838329, 8798450, 8833915 and 13 more]; ATP1B1 [PMID 2430951, 2477373, 2559024, 2838329, 8798450, 8833915 and 13 more]; ATP1B2 [PMID 2430951, 2477373, 2559024, 2838329, 8798450, 8833915 and 13 more]; ATP1B3 [PMID 2430951, 2477373, 2559024, 2838329, 8798450, 8833915 and 13 more]; CA1 [PMID 120192, 234739, 1554744, 2169869, 3080418, 4994926 and 21 more]; CA10; CA11; CA13 [PMID 120192, 234739, 1554744, 2169869, 3080418, 4994926 and 21 more]; CA3 [PMID 120192, 234739, 1554744, 2169869, 3080418, 4994926 and 21 more]; CA4 [PMID 7574487, 11101628, 11172051, 11676494, 14600151, 14722772]; CA5A; CA5B; CA5BP1; CA6; CA7 [PMID 120192, 234739, 1554744, 2169869, 3080418, 4994926 and 21 more]; CA8; CA9 [PMID 7574487, 11101628, 11172051, 11676494, 14600151, 14722772]; CAD [PMID 19472, 4684686, 8619816, 10362779, 14722772, 18319254]; CFTR [PMID 1377674, 10362779, 11562789, 12403779, 18319254]; CLCC1.
SLC4A10 catalyses a step that precedes the step catalysed by CLCN1; CLCN2; CLCNKA; CLCNKB; CPS1 [PMID 6249820, 7248316]; FXYD2 [PMID 2430951, 2477373, 2559024, 2838329, 8798450, 8918259 and 9 more]; MCCC1 [PMID 11170888]; MCCC2 [PMID 11170888]; NKAIN1; NKAIN2; NKAIN3; NKAIN4; PCCA [PMID 8434582]; PCCB [PMID 8434582]; SLC24A2 [PMID 9478004, 10484410, 10662833, 11294880, 12379639, 14722772 and 1 more]; SLC24A3 [PMID 9478004, 10484410, 10662833, 11294880, 12379639, 14722772 and 1 more]; SLC24A4; SLC24A5 [PMID 10362779, 18166528, 18319254, 23010199, 23364476]; SLC26A3 [PMID 2594752, 3015590, 7506871, 7530501, 7683425, 7923606 and 14 more]; SLC44A1; SLC5A7 [PMID 10362779, 11027560, 11068039, 12675135, 14722772, 18319254 and 1 more]; SLC6A1 [PMID 2387399, 7874447, 10362779, 10973981, 12719981, 14722772 and 2 more]; SLC6A11 [PMID 2387399, 7874447, 10362779, 10973981, 12719981, 14722772 and 2 more]; SLC6A12 [PMID 7589472, 10358010, 10362779, 12719981, 14722772, 18319254]; SLC6A13 [PMID 2387399, 7874447, 10362779, 10973981, 12719981, 14722772 and 2 more].
SLC4A10 catalyses a step that precedes the step catalysed by SLC8A1; SLC8A2 [PMID 2484986, 12406570, 14722772].
SLC4A10 controls transport of the chemical chloride [PMID 10362779, 14722772, 18319254]; hydrogencarbonate [PMID 10362779, 14722772, 18319254]; sodium(1+) [PMID 10362779, 18319254].